Reaction: (E)-sinapyl alcohol = Sinapyl alcohol_biomass
Not balanced or not checked.

The same reaction in each source database:
- ModelSEED: Sinapyl alcohol = Sinapyl alcohol_biomass

Names: R_Bc28

Source identifiers: ModelSEED rxn31135
MetaNetX MNXR179675
